Reaction: cholesterol:NAD+ 3-oxidoreductase
KEGG reaction R09920
Also called: cholest-4-en-3-one delta5-delat4-isomerase

Equation:
Cholesterol + NAD+ <=> Cholest-4-en-3-one + NADH + H+

Compounds:
* NAD+ (C00003, C21H28N7O14P2)
* NADH (C00004, C21H29N7O14P2)
* H+ (C00080, H)
* Cholesterol (C00187, C27H46O)
* Cholest-4-en-3-one (C00599, C27H44O)

Substrate-product pairs:
* NAD+ / NADH (RC00001)
* Cholesterol / Cholest-4-en-3-one (RC00146)

Pathways:
* Steroid degradation (map00984)
* Microbial metabolism in diverse environments (map01120)

Enzymes:
* 3beta-hydroxy-Delta5-steroid dehydrogenase (EC 1.1.1.145)
* steroid Delta-isomerase (EC 5.3.3.1)

Orthologs:
* 3beta-hydroxy-Delta5-steroid dehydrogenase / steroid Delta-isomerase (hsd, K16045)

Comment:
* multi-step reaction (see R03176+R02644)
